Epothilones
Homo sapiens, Comparative Toxicogenomics Database, MeSH D034261

Interactions in context:
- Epothilones promotes the reaction [alvocidib affects the localization of BAX protein] (PMID 12517783)
- BCL2 protein results in decreased susceptibility to [alvocidib co-treated with Epothilones] (PMID 12517783)
- BCL2 protein results in decreased susceptibility to Epothilones (PMID 12517783)
- Epothilones promotes the reaction [alvocidib results in decreased expression of BCL2L1 mRNA] (PMID 12517783)
- Epothilones promotes the reaction [alvocidib results in decreased expression of BCL2L1 protein] (PMID 12517783)
- Epothilones promotes the reaction [alvocidib results in decreased expression of BIRC3 mRNA] (PMID 12517783)
- Epothilones promotes the reaction [alvocidib results in decreased expression of BIRC3 protein] (PMID 12517783)
- Epothilones promotes the reaction [alvocidib results in decreased expression of MCL1 mRNA] (PMID 12517783)
- Epothilones promotes the reaction [alvocidib results in decreased expression of MCL1 protein] (PMID 12517783)
- Epothilones promotes the reaction [alvocidib results in decreased expression of XIAP mRNA] (PMID 12517783)
- Epothilones promotes the reaction [alvocidib results in decreased expression of XIAP protein] (PMID 12517783)
